# Arrhythmogenic Right Ventricular Dysplasia
Organism: Homo sapiens
Source: DisGeNet, disease

Members (15):
1. CTNNA3, DES, DSC2, DSG2, DSP, JUP, LDB3, LMNA, PKP2, PLN, RYR2, SCN5A, TGFB3, TMEM43, TTN